Reaction: a globoside Gb4Cer (d18:1(4E)) + H2O = Trihexosylceramide + N-acetyl-beta-D-galactosamine
Not balanced or not checked.

The same reaction in each source database:
- ModelSEED: Trihexosylceramide + N-Acetyl-beta-D-galactosamine = H2O + Globoside

Names: Trihexosylceramide N-acetylhexosaminohydrolase; R04184; beta-N-acetylhexosaminidase
EC numbers: 3.2.1.52 (beta-N-acetylhexosaminidase)
Source identifiers: ModelSEED rxn15451
MetaNetX MNXR198355
